Transport systems of one family in the Transporter Classification Database ().

Protein: YP_007005324.1

Proteins: WJZ70191.1; WJZ70190.1

The entry described above is Family 1.M.25 (TC 1.M.25).